NPR1 (natriuretic peptide receptor 1)
Homo sapiens, PhosphoSitePlus regulatory sites

Protein type: EC 4.6.1.2; Guanylyl cyclase; KINASE; Kinase, protein; Lyase; Membrane protein, integral; Nucleotide Metabolism - purine; Protein kinase, RGC; Protein kinase, dual-specificity (receptor); Receptor, misc.
UniProt: P16066

Modified sites with a known effect (7):
- S519 phosphorylation: WEDVEPSsLERHLRS | function: enzymatic activity, induced | PMID 28416574
- S529 phosphorylation: RHLRSAGsRLTLSGR | function: activity, induced; enzymatic activity, induced | PMID 28416574; 9528788
- T532 phosphorylation: RSAGSRLtLSGRGSN | function: activity, induced; enzymatic activity, induced | PMID 28416574; 9528788
- S534 phosphorylation: AGSRLTLsGRGSNYG | function: activity, induced; enzymatic activity, induced | PMID 28416574; 9528788
- S538 phosphorylation: LTLSGRGsNYGSLLT | function: activity, induced; enzymatic activity, induced | PMID 28416574; 9528788
- S542 phosphorylation: GRGSNYGsLLTTEGQ | function: activity, induced; enzymatic activity, induced | PMID 28416574; 9528788
- T545 phosphorylation: SNYGSLLtTEGQFQV | domain PK_Tyr_Ser-Thr | function: activity, induced; enzymatic activity, induced | PMID 28416574; 9528788
